# kynurenine 3-monooxygenase
Class: enzyme
Family: Kynurenine 3-monooxygenase
Genes: human KMO; mouse Kmo; rat Kmo

Ligands:
1. GSK065 (inhibitor, inhibition; pKi 10.3; human; PMID 28604669)
2. GSK065 (inhibitor, inhibition; pIC50 8.6; human; PMID 28604669)
3. GSK180 (inhibitor, inhibition, selective; pIC50 8.2; human; PMID 26752518)